Organisms with evidence: Coriandrum sativum, Hedera helix
Source: MetaCyc

Steps:
1. a palmitoyl-[acp] + 2 reduced ferredoxin [iron-sulfur] cluster + oxygen + 2 H+ => a (4Z)-hexadec-4-enoyl-[acp] + 2 oxidized ferredoxin [iron-sulfur] cluster + 2 H2O (EC 1.14.19.11)
   enzyme: palmitoyl-[acp] 4-desaturase [Coriandrum sativum], encoded by DES4 (P32063); located in plastid
   enzyme: palmitoyl-[acyl-carrier-protein] 4-desaturase [Hedera helix], encoded by DES4 (Q4KN79)
2. a (4Z)-hexadec-4-enoyl-[acp] + a malonyl-[acp] + H+ => a (6Z)-3-oxooctadec-6-enoyl-[acp] + a soluble [acyl-carrier protein] + CO2 (EC 2.3.1.179)
   enzyme: 3-oxo-petroselinoyl-[acp] synthase [Coriandrum sativum], encoded by KAS I (Q94G70); inhibited by cerulenin; located in plastid
3. a (6Z)-3-oxooctadec-6-enoyl-[acp] + NADPH + H+ => a (3R,6Z)-3-hydroxyoctadec-6-enoyl-[acp] + NADP+ (EC 1.1.1.100)
   enzyme: 3-oxo-petroslinoyl-[acyl-carrier protein] reductase, gene not recorded
4. a (3R,6Z)-3-hydroxyoctadec-6-enoyl-[acp] => a (2E,6Z)-octadecadienoyl-[acp] + H2O (EC 4.2.1.-)
   enzyme: 3-hydroxypetroselinoyl-[acyl-carrier protein] dehydratase, gene not recorded
5. a (2E,6Z)-octadecadienoyl-[acp] + NADPH + H+ => a petroselinoyl-[acp] + NADP+ (EC 1.3.1.-)
   enzyme: Petrosel-2-enoyl-[acyl-carrier protein] reductase (NADPH, B-specific), gene not recorded
6. a petroselinoyl-[acp] + H2O => petroselinate + a soluble [acyl-carrier protein] + H+ (EC 3.1.2.14)
   no enzyme is linked to this step in the database

Genes (2): DES4, KAS I

Pathway name: petroselinate biosynthesis

Identifier: PWY-5367
Synonyms: petroselinic acid biosynthesis
Pathway class: Unsaturated Fatty Acid Biosynthesis
Linked pathways: CPD-8195 -> acyl-[acyl-carrier protein] thioesterase pathway
Expected taxonomic range: Magnoliopsida
Expected taxonomic range: Magnoliopsida
